Relations of Homo sapiens RTP4 in Comparative Toxicogenomics Database, through Pathway Commons
This database curates links between chemicals and genes. Its gene-to-gene pairs are inferred by rule, often only because both genes are linked to the same chemical, so the cited papers may not show a direct effect.

RTP4 has its expression controlled by TGFB1 [PMID 30165855].
RTP4 has its state changed by AQP7 [PMID 11972053, 32406909]; AQP9 [PMID 11972053, 19341753, 32406909]; AS3MT [PMID 28537708, 32406909]; CTSL [PMID 23968587, 32406909]; GSTO1 [PMID 16930657, 32406909]; PNP [PMID 12928150, 19248796, 32406909]; SLCO1B1 [PMID 16479312, 32406909].
RTP4 is affected by 17beta-estradiol [PMID 30165855]; BKM120 [PMID 36139627]; CGP 52608 [PMID 28238834]; aflatoxin B1 [PMID 27153756]; all-trans-retinoic acid [PMID 23830798, 33167477]; alpha phellandrene [PMID 25075043]; arsenite(3-) [PMID 32406909]; benzo[a]pyrene [PMID 19770486, 20713471, 21569818, 27901495, 31555880]; bisphenol A [PMID 25181051, 31715268, 34973380]; cyclosporin A [PMID 22147139]; diuron [PMID 35967413]; ethyl methanesulfonate [PMID 23649840]; formaldehyde [PMID 23649840]; hydrogen peroxide [PMID 20044591]; lipopolysaccharide [PMID 28070326]; methapyrilene [PMID 30467583, 31555880]; nickel atom [PMID 25583101]; paracetamol [PMID 21420995, 29067470, 33387578]; sotorasib [PMID 36139627]; trametinib [PMID 36139627]; valproic acid [PMID 29154799].
RTP4 is in a complex with G3BP1; RORA.